Reaction: H(+) [side 1] + ADP [side 1] + Sm (D18:1/22:1), Sphingomyelin [side 2] + phosphate [side 1] = ATP [side 1] + Sm (D18:1/22:1), Sphingomyelin [side 1] + H2O [side 1]
Mass and charge balanced. Transport between compartments.
Compounds:
- H(+) (MNXM1; mnx:PROTON), H, charge 1, SMILES [H+]
- ADP (MNXM40333; chebi:456216), C10H12N5O10P2, charge -3, SMILES NC1=NC=NC2=C1N=CN2[C@@H]1O[C@H](COP(=O)([O-])OP(=O)([O-])[O-])[C@@H](O)[C@H]1O
- Sm (D18:1/22:1), Sphingomyelin (MNXM744897; biggM:sphmyln181221_hs), C45H90N2O6P, charge 1, SMILES CCCCCCCC/C=C/CCCCCCCCCCCC(=O)NC(COP(=O)(O)OCC[N+](C)(C)C)C(O)/C=C/CCCCCCCCCCCCC
- phosphate (MNXM9; chebi:43474), HO4P, charge -2, SMILES [H]OP(=O)([O-])[O-]
- ATP (MNXM3; chebi:30616), C10H12N5O13P3, charge -4, SMILES NC1=NC=NC2=C1N=CN2[C@@H]1O[C@H](COP(=O)([O-])OP(=O)([O-])OP(=O)([O-])[O-])[C@@H](O)[C@H]1O
- H2O (WATER; mnx:WATER), H2O, charge 0, SMILES [H]O[H]

The same reaction in each source database:
- BiGG: ADP C10H12N5O10P2 [cytosol] + H+ [cytosol] + Phosphate [cytosol] + Sm (D18:1/22:1), Sphingomyelin [extracellular] = ATP C10H12N5O13P3 [cytosol] + H2O H2O [cytosol] + Sm (D18:1/22:1), Sphingomyelin [cytosol]

Names: Transport of Sphingomyelin (D18:1/22:1), Active

Source identifiers: BiGG SPHMYLN181221_hs_ATPt
MetaNetX MNXR162748
